# phosphatidylinositol-4,5-bisphosphate 4-phosphatase
EC 3.1.3.78
Class: Hydrolases > Acting on ester bonds > Phosphoric-monoester hydrolases
Systematic name: 1-phosphatidyl-1D-myo-inositol-4,5-bisphosphate 4-phosphohydrolase
Also called: phosphatidylinositol-4,5-bisphosphate 4-phosphatase I; phosphatidylinositol-4,5-bisphosphate 4-phosphatase II; type I PtdIns-4,5-P2 4-Ptase; type II PtdIns-4,5-P2 4-Ptase; IpgD; PtdIns-4,5-P2 4-phosphatase type I; PtdIns-4,5-P2 4-phosphatase type II; type I phosphatidylinositol-4,5-bisphosphate 4-phosphatase; type 1 4-phosphatase

## Reaction
1-phosphatidyl-1D-myo-inositol 4,5-bisphosphate + H2O = 1-phosphatidyl-1D-myo-inositol 5-phosphate + phosphate

## Reactions in KEGG
1-Phosphatidyl-D-myo-inositol 4,5-bisphosphate + H2O <=> 1-Phosphatidyl-1D-myo-inositol 5-phosphate + Orthophosphate (R08981)

## Substrates
1-phosphatidyl-1D-myo-inositol 4,5-bisphosphate; H2O

## Products
1-phosphatidyl-1D-myo-inositol 5-phosphate; phosphate

## Comment
Two pathways exist in mammalian cells to degrade 1-phosphatidyl-1D-myo-inositol 4,5-bisphosphate [PtdIns(4,5)P2] [2]. One is catalysed by this enzyme and the other by EC 3.1.3.36, phosphoinositide 5-phosphatase, where the product is PtdIns4P. The enzyme from human is specific for PtdIns(4,5)P2 as substrate, as it cannot use PtdIns(3,4,5)P3, PtdIns(3,4)P2, PtdIns(3,5)P2, PtdIns5P, PtdIns4P or PtdIns3P [2]. In humans, the enzyme is localized to late endosomal/lysosomal membranes [2]. It can control nuclear levels of PtdIns5P and thereby control p53-dependent apoptosis [3].

## Orthologs
phosphatidylinositol-4,5-bisphosphate 4-phosphatase (TMEM55, K13084): human PIP4P2, PIP4P1
phosphatidylinositol-4,5-bisphosphate 4-phosphatase (ipgD, sopB, K13085)

## History
EC 3.1.3.78 created 2008

## References
Niebuhr K et al. Conversion of PtdIns(4,5)P(2) into PtdIns(5)P by the S.flexneri effector IpgD reorganizes host cell morphology. EMBO J 21:5069-78 (2002) PMID:12356723
Ungewickell A et al. The identification and characterization of two phosphatidylinositol-4,5-bisphosphate 4-phosphatases. Proc Natl Acad Sci U S A 102:18854-9 (2005) PMID:16365287
Zou J et al. Type I phosphatidylinositol-4,5-bisphosphate 4-phosphatase regulates stress-induced apoptosis. Proc Natl Acad Sci U S A 104:16834-9 (2007) PMID:17940011
Mason D et al. Alteration of epithelial structure and function associated with PtdIns(4,5)P2 degradation by a bacterial phosphatase. J Gen Physiol 129:267-83 (2007) PMID:17389247
